Organism: Macrococcoides caseolyticum (strain JCSC5402) (Macrococcus caseolyticus)

Member: Elongation factor P, gene efp (MCCL_1174), UniProt B9E6R3
  Location: Cytoplasm
  Function: Involved in peptide bond synthesis. Stimulates efficient translation and peptide-bond synthesis on native or reconstituted 70S ribosomes in vitro. Probably functions indirectly by altering the affinity of the ribosome for aminoacyl-tRNA, thus increasing their reactivity as acceptors for peptidyl transferase.
  Evidence for the pathway: by sequence model

Pathway: polypeptide chain elongation (protein biosynthesis) in Macrococcoides caseolyticum (strain JCSC5402) (Macrococcus caseolyticus).
